P-21 activated kinase (PAK)1 in canonical and non-canonical NFKB signalling
Republished: Tracing PAKs from GI inflammation to cancer. Kyle Dammann, et al. Postgrad Med J. 2014 Nov;90(1069):657-668. PMC4222351, Figure 4

P-21 activated kinase (PAK)1 in canonical and non-canonical NF-κB signalling. NF-κB signalling regulates transcription of target genes via two separate cascades known as the canonical and non-canonical pathways. In the canonical pathway, TNFα elicits PAK1 and c-Jun N-terminal kinase (JNK) phosphorylation. Subsequent phosphorylation of IKKα/β by JNK initiates phosphorylation of IκB. Consequently, RelA is released from the IκB complex and translocates into the nucleus. IκB is tagged by ubiquitin for proteasomal degradation. LPS is a known activator of non-canonical NF-κB signalling. LPS may elicit PAK1 activation through an unknown mechanism. PAK1 phosphorylates and activates NF-κB interacting kinase (NIK), which activates IKKα. In turn, IKKα phosphorylates p100 and the p100–RelB complex is released. P100 is processed into p52 which dimerises with RelB and translocates to the nucleus to activate target genes.

Candidate Homo sapiens genes, from OCR of the figure and alias matching: RAC1, CDC42, PAK1, RELA, RELB, TLR4
